Organism: Homo sapiens
Source: DIANA-TarBase

Experimentally supported targets (150):
ABHD2, ACSL4, ACTB, ADNP2, AKAP5, ANP32A, APAF1, ARFIP1, ARID3A, ARL6IP1, ARPP19, ATF7IP, ATP1B1, BACH1, BAX, BBS10, BCLAF1, BMP2K, CAPN2, CASP2, CBX3, CELF2, CEP70, CGAS, CIT,
CPEB3, CPNE8, CREB3L2, CTNNB1, CTSC, DBNDD1, DCP1A, DCP2, DDIT4, DONSON, DUSP5, DUSP7, DVL3, E2F7, EAF1, ECHDC1, EID3, ENPP4, F13A1, FAM135A, FAM217B, FAM219B, FAM78A, FAM8A1, FBXO21,
FOXN2, FYTTD1, G3BP1, GFPT1, GNA13, GPALPP1, HIVEP2, HYCC1, IFI44L, IFT38, IRF1, ISOC1, ITGAE, ITGAV, ITGB8, KIAA0040, KLF13, KLHL36, KRAS, LIG4, LNPEP, LRP6, LSM8, LY75, MAP3K20,
MAPK6, MBNL1, MEF2A, MIDEAS, MIGA1, MTNAP1, MX1, MYLIP, NBN, NETO2, NIN, NUDT21, NUDT3, NUP155, NUP54, OAS2, OSTM1, PBX3, PCGF5, PCNX4, PELI1, PHTF2, PKN2, PPM1K, PPP1R27,
PRDM1, PRRC1, PTEN, PUM2, QNG1, RALGAPB, RBBP9, RDX, RESF1, REV3L, RIOK3, RNF125, RORA, RPA2, RPRD1A, SDE2, SIRT1, SLC15A4, SLC4A7, SOS1, SPATA13, SPATS2, SPOPL, STK17B, STOM,
STX6, SYNCRIP, SYNRG, TACC1, TAOK3, TLCD4, TMED4, TMEM214, TMPO, TP53INP1, TRA2B, TRERF1, TRIM59, TULP4, UBE2A, UBE3A, UBE4A, URB2, USP12, USP4, ZC3H12C, ZCCHC14, ZMAT3, ZMYM5, ZNF148

microRNA: hsa-miR-548ak
